One subsystem of iAM_Pf480, a genome-scale metabolic model of Plasmodium falciparum 3D7: 2 reactions and 3 genes.
The model file names no subsystems; reactions are grouped by the subsystem or pathway that their identifiers have in BiGG, VMH, KEGG or MetaCyc, so a group may be only a fragment of its pathway.

1. Glycine hydroxymethyltransferase  reversible  mitochondrial, EC 2.1.2.1
   L-Serine + 5,6,7,8-Tetrahydrofolate ⇌ Glycine + H2O + 5,10-Methylenetetrahydrofolate  (mitochondria)
   Genes: PF3D7_1235600 or PF3D7_1456100
   Rhea 15481, 15483; KEGG R00945; MetaNetX MNXR100142

2. 5 aminolevulinate synthase, EC 2.3.1.37
   Glycine + H+ + Succinyl-CoA → 5-Amino-4-oxopentanoate + CO2 + CoA  (mitochondria)
   Genes: ALAS
   Rhea 12922, 12924; KEGG R00830; MetaNetX MNXR95695

Genes: ALAS, PF3D7_1235600, PF3D7_1456100

Subsystem: Glycine, serine and threonine metabolism